Reaction: NADH (MNXM10) + precorrin-3A (MNXM1367099) + 2 H(+) (MNXM1) + O2 (MNXM735438) = precorrin-3B (MNXM1367114) + NAD(+) (MNXM8) + H2O (WATER)
Mass and charge balanced.
Compounds:
- NADH (MNXM10; chebi:57945), C21H27N7O14P2, charge -2, SMILES NC(=O)C1=CN([C@@H]2O[C@H](COP(=O)([O-])OP(=O)([O-])OC[C@H]3O[C@@H](N4C=NC5=C4N=CN=C5N)[C@H](O)[C@@H]3O)[C@@H](O)[C@H]2O)C=CC1
- precorrin-3A (MNXM1367099; chebi:58561), C43H43N4O16, charge -7, SMILES C/C1=C2/[NH2+]/C(=C\C3=N/C(=C\C4=C(CC(=O)[O-])C(CCC(=O)[O-])=C(CC5=C(CCC(=O)[O-])C(CC(=O)[O-])=C1N5)N4)[C@@H](CCC(=O)[O-])[C@]3(C)CC(=O)[O-])[C@@H](CCC(=O)[O-])[C@]2(C)CC(=O)[O-]
- H(+) (MNXM1; mnx:PROTON), H, charge 1, SMILES [H+]
- O2 (MNXM735438; chebi:15379), O2, charge 0, SMILES O=O
- precorrin-3B (MNXM1367114; chebi:77870), C43H44N4O17, charge -6, SMILES C[C@]1(O)C2=C(CC(=O)[O-])C(CCC(=O)[O-])=C(CC3=C(CCC(=O)[O-])C(CC(=O)[O-])=C(/C=C4\[NH+]=C(/C=C5\N[C@]16OC(=O)C[C@@]6(C)[C@@H]5CCC(=O)[O-])[C@@](C)(CC(=O)[O-])[C@@H]4CCC(=O)[O-])N3)N2
- NAD(+) (MNXM8; chebi:57540), C21H26N7O14P2, charge -1, SMILES NC(=O)C1=CC=C[N+]([C@@H]2O[C@H](COP(=O)([O-])OP(=O)([O-])OC[C@H]3O[C@@H](N4C=NC5=C4N=CN=C5N)[C@H](O)[C@@H]3O)[C@@H](O)[C@H]2O)=C1
- H2O (WATER; mnx:WATER), H2O, charge 0, SMILES [H]O[H]

The same reaction in each source database:
- KEGG: Precorrin 3A + Oxygen + NADH + H+ <=> Precorrin 3B + NAD+ + H2O
- MetaCyc: precorrin-3A + dioxygen + NADH + H+ => precorrin-3B + H2O + NAD+
- Rhea: precorrin-3A + NADH + O2 + 2 H(+) = precorrin-3B + NAD(+) + H2O

Names: precorrin-3A,NADH:oxygen oxidoreductase (20-hydroxylating); precorrin-3B synthase
EC numbers: 1.14.13.83 (precorrin-3B synthase)
Source identifiers: KEGG R05217, MetaCyc R321-RXN, Rhea 17293
MetaNetX MNXR197369
